Causal activity model. Organism: Xenopus laevis.

1. activity of cep70.L [mutant phenotype: PMID 33285087]
   is causally upstream of or within de novo centriole assembly [mutant phenotype: PMID 33285087]

Gene products: cep70.L

Model: cep70. involved in de novo centriole assembly in Xenopus laevis.